# FBXW7
Organism: Homo sapiens
Identifier: Q969H0
Protein name: F-box/WD repeat-containing protein 7

Regulation collected from pathway and interaction resources:
ATM (Serine-protein kinase ATM) activates FBXW7 [PhosphoSite, REACH, SIGNOR, SPIKE, Sparser, iPTMnet; PMID 26774286, 29474981, 31342282, 31632280, 17525332]
MAPK3 (Mitogen-activated protein kinase 3) acts on FBXW7 [HINT, PhosphoSite, iPTMnet; PMID 24412244, 25753158, 22608923, 31152129, 33271455]
SGK1 (Serine/threonine-protein kinase Sgk1) activates FBXW7 [PhosphoSite, REACH, RLIMS-P, SIGNOR, Sparser, dbPTM, iPTMnet; PMID 21147854, 21620836, 23431463, 28850619]
STYX (Serine/threonine/tyrosine-interacting protein) inhibits FBXW7 [BioGRID, HINT, IntAct, SIGNOR; PMID 30981757, 32239181, 27880917, 28007894]
TP53 (Cellular tumor antigen p53) activates FBXW7 [BioGRID, HINT, SPIKE; PMID 31346036, 31940492, 33961781, 12824889]
PLK2 (Serine/threonine-protein kinase PLK2) inhibits FBXW7 [PhosphoSite, REACH, RLIMS-P, SIGNOR, iPTMnet; PMID 22399798, 34992218, 30086763]
NPM1 (Nucleophosmin) activates FBXW7 [BioGRID, SIGNOR; PMID 28920929, 18625840]
AKT1 (RAC-alpha serine/threonine-protein kinase) activates FBXW7 [PhosphoSite, SIGNOR; PMID 21620836]
PRKCA (Protein kinase C alpha type) inhibits FBXW7 [HPRD, PhosphoSite, SIGNOR, iPTMnet; PMID 28850619]
PRKCI (Protein kinase C iota type) inhibits FBXW7 [HPRD, PhosphoSite, SIGNOR, iPTMnet; PMID 28850619]
TRIM25 (E3 ubiquitin/ISG15 ligase TRIM25) inhibits FBXW7 [SIGNOR; PMID 31186535]
USP28 (Ubiquitin carboxyl-terminal hydrolase 28) inhibits FBXW7 [SPIKE, Wang; PMID 20399964]
Signalling regulators without a cited paper, each acts on FBXW7: MAPK1 [PhosphoSite, iPTMnet]
AR (Androgen receptor) regulates transcription of FBXW7 [HTRIdb; PMID 20610535]
FOXP3 (Forkhead box protein P3) regulates transcription of FBXW7 [HTRIdb; PMID 20554955]
hsa-miR-223-3p targets the mRNA of FBXW7 [miRTarBase, miRecords, ncRDeathDB; PMID 22270966, 24324762, 25159729, 25888377, 28000896, 20826802]
hsa-miR-25-3p targets the mRNA of FBXW7 [miRTarBase, miRecords; PMID 25512615, 25944166, 26464659, 34278448, 20826802]
hsa-miR-27a targets the mRNA of FBXW7 [miRTarBase, miRecords; PMID 21460851, 26629048, 32159214]
hsa-miR-92a-3p targets the mRNA of FBXW7 [miRTarBase; PMID 26323375, 28069547, 32945381]
hsa-miR-223-5p targets the mRNA of FBXW7 [ncRDeathDB; PMID 22270966, 25159729]
hsa-miR-101-3p targets the mRNA of FBXW7 [miRTarBase; PMID 33438204]
hsa-miR-103a-3p targets the mRNA of FBXW7 [miRTarBase; PMID 35094292]
hsa-miR-107 targets the mRNA of FBXW7 [miRTarBase; PMID 20042474]
hsa-miR-128a targets the mRNA of FBXW7 [miRTarBase; PMID 20042474]
hsa-miR-144-3p targets the mRNA of FBXW7 [miRTarBase; PMID 34094717]
hsa-miR-182* targets the mRNA of FBXW7 [miRTarBase; PMID 27648365]
hsa-miR-182-5p targets the mRNA of FBXW7 [miRTarBase; PMID 25269767]
hsa-miR-32-5p targets the mRNA of FBXW7 [miRTarBase; PMID 28149200]
hsa-miR-384 targets the mRNA of FBXW7 [miRTarBase; PMID 27769041]
hsa-miR-500;hsa-miR-500*;hsa-miR-500a* targets the mRNA of FBXW7 [miRTarBase; PMID 32588541]
hsa-miR-503 targets the mRNA of FBXW7 [miRTarBase; PMID 25269767]
hsa-miR-92b-3p targets the mRNA of FBXW7 [miRTarBase; PMID 37752997]
Small molecules without a cited paper, each acts on FBXW7: 11167602, 148124, 5284616, 5311, 6918289, 6918638 [CancerDrugsDB]
Phosphorylation at Ser10 by PRKCI [HPRD, PhosphoSite]; PRKCA [HPRD, PhosphoSite]; PRKCE [PhosphoSite]
Phosphorylation at Ser18 by PRKCI [PhosphoSite, SIGNOR; PMID 28850619]; PRKCA [PhosphoSite, SIGNOR; PMID 28850619]; PRKCE [PhosphoSite]
Phosphorylation at Ser25 by PLK2 [PhosphoSite]
Phosphorylation at Ser26 by ATM [PhosphoSite, REACH, SIGNOR, Sparser; PMID 26774286, 29474981, 31342282, 31632280]
Phosphorylation at Ser176 by PLK2 [PhosphoSite, REACH, RLIMS-P, SIGNOR; PMID 22399798, 30086763]
Phosphorylation at Thr205 by MAPK3 [PhosphoSite]; MAPK1 [PhosphoSite]
Phosphorylation at Ser227 by SGK1 [PhosphoSite, REACH, RLIMS-P, SIGNOR, Sparser, dbPTM; PMID 21147854, 23431463, 28850619]; AKT1 [PhosphoSite, SIGNOR; PMID 21620836]
Phosphorylation at Ser349 by PLK2 [PhosphoSite]
Ubiquitination at Lys412 by TRIM25 [SIGNOR; PMID 31186535]
Binding partners, no direction known: ARL6IP1 [HPRD, SPIKE; PMID 16169070]; CUL1 [CancerCellMap, HINT, HPRD, IntAct, Lit-BM-17, SPIKE; PMID 11585921, 14603323, 21145461, 23108047, 23453757, 26976582, 29499133, 33961781, 34591642, 11565034, 21205095, 22388891, 22405651, 22524983, 23322298, 25143387, 25515538, 25720964]; FBXO6 [Cui2007, Wang]; FBXW7 [BioGRID, HINT, IntAct, NetPath; PMID 17189384, 36672454, 21070969, 21620836, 22608923, 23791182, 28850619, 31152129, 35512704, 11585921]; HEY1 [CancerCellMap, HPRD; PMID 11585921]; KLF5 [BioGRID, HINT; PMID 24398687, 29074464, 33078455, 33972717, 20388706, 20484041]; LINGO1 [HPRD, SPIKE; PMID 16169070]; MYCN [BioGRID, HINT, SPIKE; PMID 37461251, 19111882, 27837025, 35013218, 20399964]; SHPRH [HPRD, SPIKE; PMID 16169070]; SKP1 [CancerCellMap, Cui2007, HINT, HPRD, IntAct, Lit-BM-17, NetPath, SPIKE, Wang; PMID 11585921, 15070733, 17434132, 19412162, 20596027, 21620836, 22632967, 23791182, 26976582, 28007894, 28727686, 35089787, 11565034, 12628165, 21205095, 22388891, 22524983, 24811168, 25720964, 26087183, 26474281, 26540345, 27247421, 17145710]; SREBF1 [HINT, LMPID; PMID 16054087, 16825193, 27579997]; SUMF2 [HPRD, SPIKE; PMID 16169070]; WDR97 [HPRD, SPIKE; PMID 16169070, 17145710]

Intercellular roles and location: intracellular, transmembrane, transmembrane predicted
SIGNOR pathways: Acute Myeloid Leukemia
NetPath pathways: Notch; Tumor necrosis factor (TNF) alpha
SignaLink pathways: Notch